Orphenadrine
Organism: Homo sapiens

Receptors in cell-cell communication lists:
1. CHRM1 (Muscarinic acetylcholine receptor M1): listed by MetaLinksDB; metabolite binding; score 783; metabolite inhibition
2. CHRM2 (Muscarinic acetylcholine receptor M2): listed by MetaLinksDB; metabolite binding; score 732; metabolite inhibition
3. CHRM3 (Muscarinic acetylcholine receptor M3): listed by MetaLinksDB; metabolite binding; score 780; metabolite inhibition
4. CHRM4 (Muscarinic acetylcholine receptor M4): listed by MetaLinksDB; metabolite binding; score 799; metabolite inhibition
5. CHRM5 (Muscarinic acetylcholine receptor M5): listed by MetaLinksDB; metabolite binding; score 791; metabolite inhibition
6. GRIN1 (Glutamate receptor ionotropic, NMDA 1): listed by MetaLinksDB; metabolite inhibition; score 800
7. GRIN2D (Glutamate receptor ionotropic, NMDA 2D): listed by MetaLinksDB; metabolite inhibition; score 800
8. GRIN3A (Glutamate receptor ionotropic, NMDA 3A): listed by MetaLinksDB; metabolite inhibition; score 800
9. GRIN3B (Glutamate receptor ionotropic, NMDA 3B): listed by MetaLinksDB; metabolite inhibition; score 800
10. HRH1 (Histamine H1 receptor): listed by MetaLinksDB; metabolite binding; score 926; metabolite inhibition
11. HTR2C (5-hydroxytryptamine receptor 2C): listed by MetaLinksDB; metabolite binding; score 343
12. HTR6 (5-hydroxytryptamine receptor 6): listed by MetaLinksDB; metabolite binding; score 229
13. SCN10A (Sodium channel protein type 10 subunit alpha): listed by MetaLinksDB; metabolite inhibition; score 800
14. SLC6A2 (Sodium-dependent noradrenaline transporter): listed by MetaLinksDB; metabolite inhibition; score 821